COL13A1
Organism: Homo sapiens
Identifier: A0A2R8YGI3

Regulation collected from pathway and interaction resources:
FN1 (Fibronectin) acts on COL13A1 [EMBRACE, Ramilowski2015; PMID 11956183]
NID1 (Nidogen-1) acts on COL13A1 [EMBRACE, Ramilowski2015; PMID 11956183]
NID2 (Nidogen-2) acts on COL13A1 [EMBRACE, Ramilowski2015; PMID 11956183]

Intercellular roles and location: receptor